The Light-powered Propeller-like Ion Transporter (LPIT) Family (TC 2.B.146)
============================================================

Transporter Classification Database family. Class 2: Electrochemical Potential-driven Transporters; subclass 2.B: Nonribosomally synthesized porters.

The Light-powered Propeller-like Ion Transporter (LPIT) Family Limited types of transporters (molecular swing, ion fishers, shuttlers, rotors, etc.) reflext new inspiring developments. Deng et al. 2024 reported a motorized ion-transporting carrier-type transporter, i.e., a modularly tunable, light-powered propeller-like transporter derived from Feringa's molecular motor for consistently boosting transmembrane ion transport under continuous UV light irradiation. Based on the EC50 values, the molecular propeller-mediated ion transport activities under UV light irradiation for 300 s are 2.31, 1.74, 2.29, 2.80, and 2.92 times those values obtained without irradiation for Li+, Na+, K+, Rb+, and Cs+ ions, respectively, with EC50 value as low as 0.71 mol % for K+ ion under light irradiation (Deng et al. 2024).